Divergent composition of the respiratory chain complexes

Organism: Plasmodium falciparum 3D7
Source: Malaria Parasite Metabolic Pathways (MPMP)

Proteins in the map:
- PF3D7_0107400: ATP synthase-associated protein, putative
- PF3D7_0109950: respiratory chain complex 2 associated protein 3
- PF3D7_0217100: ATP synthase subunit alpha, mitochondrial
- PF3D7_0306000: cytochrome b-c1 complex subunit 8, putative
- PF3D7_0306500: Cytochrome c oxidase subunit 6C, putative
- PF3D7_0306600: ATP synthase-associated protein, putative, ATPTG17
- PF3D7_0311800: ATP synthase F0 subunit d-like protein, putative
- PF3D7_0523300: COX18 cytochrome c oxidase subunit apicox18, putative
- PF3D7_0608400: respiratory chain complex 4 associated protein 4
- PF3D7_0611300: ATP synthase-associated protein, putative, ATPTG2
- PF3D7_0620100: ATP synthase-associated protein, ATPTG12
- PF3D7_0622600: cytochrome b-c1 complex subunit 9, putative
- PF3D7_0705900: ATP synthase subunit C, putative
- PF3D7_0708700: cytochrome c oxidase subunit 4, putative, Cox4
- PF3D7_0715500: ATP synthase subunit epsilon, mitochondrial, putative
- PF3D7_0719100: ATP synthase F0 subunit a-like protein
- PF3D7_0722700: respiratory chain complex 3 associated protein 1
- PF3D7_0808450: respiratory chain complex 2 associated protein 1
- PF3D7_0815400: ATP synthase-associated protein, putative, ATPTG3
- PF3D7_0817800: respiratory chain complex 3 associated protein 3
- PF3D7_0825400: ATPTG15
- PF3D7_0905000: atp synthase-associated protein, putative. atptg4
- PF3D7_0915700: COX30
- PF3D7_0927800: COX5B cytochrome c oxidase subunit 5B, putative
- PF3D7_0928000: COX6b cytochrome c oxidase subunit 6B, putative
- PF3D7_0933600: cytochrome b-c1 complex subunit 1, putative
- PF3D7_0934300: ATP synthase-associated protein, ATP8
- PF3D7_1003100: respiratory chain complex 4 associated protein 3, c4ap4
- PF3D7_1022900: COX13 CDGSH iron-sulfur domain-containing protein, putative
- PF3D7_1025800: respiratory chain complex 4 associated protein 2
- PF3D7_1034400: flavoprotein subunit of succinate dehydrogenase
- PF3D7_1125100: ATP synthase F0 subunit b-like protein
- PF3D7_1125600: respiratory chain complex 4 associated protein 1
- PF3D7_1142800: ATP synthase-associated protein, ATPTG6
- PF3D7_1147700: ATP synthase subunit delta, mitochondrial, putative
- PF3D7_1212800: succinate dehydrogenase [ubiquinone] iron-sulfur subunit, mitochondrial
- PF3D7_1235700: ATP synthase subunit beta, mitochondrial
- PF3D7_1310000: ATP synthase subunit o, mitochondrial, putative
- PF3D7_1311300: ATP synthase subunit gamma, mitochondrial
- PF3D7_1322800: respiratory chain complex 2 associated protein 2, c2ap2
- PF3D7_1326000: cytochrome b-c1 complex subunit 12, putative, c3ap2
- PF3D7_1339400: COX14 cytochrome c oxidase subunit apicox14, putative
- PF3D7_1345300: cytochrome c oxidase subunit apicox16, putative, apicox16
- PF3D7_1346600: respiratory chain complex 2 associated protein 4
- PF3D7_1360000: ATP synthase-associated protein, putative
- PF3D7_1361700: cytochrome c oxidase subunit 2a, putative
- PF3D7_1362000: COX24
- PF3D7_1402200: cytochrome c oxidase subunit apicox19, putative, apicox19
- PF3D7_1417900: cleavage and polyadenylation specificity factor subunit 4, putative
- PF3D7_1426900: cytochrome b-c1 complex subunit 6, putative
- PF3D7_1439400: cytochrome b-c1 complex subunit Rieske, putative
- PF3D7_1439600: cytochrome c oxidase subunit ndufa4, putative, ndufa4
- PF3D7_1448900: mitochondrial respiratory chain complex ii subunit, putative
- PF3D7_1462700: cytochrome c1, heme protein, mitochondrial, putative, CYTC1
- PF3D7_MIT02300: cytochrome b
- mal_mito_2: COX 1 cytochrome c oxidase subunit I

Category: Physiology > Mitochondrial functions
